A KEGG ortholog group

Pathways
- Bladder cancer (map05219)

Functional classification
- KEGG Orthology (KO) > Brite Hierarchies > Protein families: signaling and cellular processes > Exosome
- Exosome > Exosomal proteins > Exosomal proteins of other body fluids (saliva and urine)

Name of this ortholog: uroplakin-3a
KEGG ortholog K19520
Symbol: UPK3A, UPIIIA

Genes in model organisms
- Homo sapiens (human): UPK3A
- Mus musculus (house mouse): Upk3a
- Rattus norvegicus (rat): Upk3a

References
- Thumbikat P et al. Bacteria-induced uroplakin signaling mediates bladder response to infection. PLoS Pathog 5:e1000415 (2009) doi:10.1371/journal.ppat.1000415
- Kihira S et al. Membrane microdomain-associated uroplakin IIIa contributes to Src-dependent mechanisms of anti-apoptotic proliferation in human bladder carcinoma cells. Biol Open 1:1024-34 (2012) doi:10.1242/bio.20121115
